# actinin alpha 1/4
KEGG ortholog K05699
Symbol: ACTN1_4

Pathways
  Focal adhesion (map04510)
  IgSF CAM signaling (map04517)
  Integrin signaling (map04518)
  Cadherin signaling (map04519)
  Adherens junction (map04520)
  Tight junction (map04530)
  Leukocyte transendothelial migration (map04670)
  Regulation of actin cytoskeleton (map04810)
  Shigellosis (map05131)
  Amoebiasis (map05146)
  Viral carcinogenesis (map05203)
  Systemic lupus erythematosus (map05322)

Diseases
  Focal segmental glomerulosclerosis (H00626)
  Bleeding disorder platelet-type (H01235)
  Macrothrombocytopenia (H01740)

Functional classification
  KEGG Orthology (KO) > Brite Hierarchies > Protein families: genetic information processing > Membrane trafficking
  KEGG Orthology (KO) > Brite Hierarchies > Protein families: signaling and cellular processes > Cytoskeleton proteins
  KEGG Orthology (KO) > Brite Hierarchies > Protein families: signaling and cellular processes > Exosome
  Membrane trafficking > Exocytosis > Small GTPases and associated proteins > Rab associated proteins
  Cytoskeleton proteins > Eukaryotic cytoskeleton proteins > Actin filaments / Microfilaments > Actin-binding proteins > Cross-linking proteins
  Exosome > Exosomal proteins > Exosomal proteins of other body fluids (saliva and urine)
  Exosome > Exosomal proteins > Exosomal proteins of colorectal cancer cells
  Exosome > Exosomal proteins > Exosomal proteins of bladder cancer cells

Genes in model organisms
  Homo sapiens (human): ACTN4, ACTN1, ACTN2, ACTN3
  Mus musculus (house mouse): Actn1, Actn4
  Drosophila melanogaster (fruit fly): Actn
  Caenorhabditis elegans (nematode): atn-1
  Rattus norvegicus (rat): Actn4, Actn1
  Danio rerio (zebrafish): actn4, actn1

References
  Youssoufian H et al. Cloning and chromosomal localization of the human cytoskeletal alpha-actinin gene reveals linkage to the beta-spectrin gene. Am J Hum Genet 47:62-72 (1990) PMID:2349951
  Nikolopoulos SN et al. The human non-muscle alpha-actinin protein encoded by the ACTN4 gene suppresses tumorigenicity of human neuroblastoma cells. Oncogene 19:380-6 (2000) doi:10.1038/sj.onc.1203310
